Bachmann-Bupp syndrome
KEGG disease H02919
Also called: Neurodevelopmental disorder with alopecia and brain abnormalities
Category: Inherited metabolic disorder

Bachmann-Bupp syndrome (BABS), also known as neurodevelopmental disorder with alopecia and brain abnormalities (NEDABA) is a neurometabolic disorder associated with global developmental delay, ectodermal abnormalities including alopecia, macrocephaly, dysmorphic features, and characteristic neuroimaging findings. It has been reported that gain-of-function mutations in ODC1 gene cause this syndrome. ODC1 encodes ornithine decarboxylase 1, the rate-limiting enzyme in endogenous polyamine synthesis.

## Genes
ODC1 (ornithine decarboxylase 1)

## Pathways
Arginine and proline metabolism (hsa00330)
Efferocytosis (hsa04148)

## Networks
Glycine, serine and arginine metabolism (nt06033)

## Classification
Human diseases in ICD-11 classification > 05 Endocrine, nutritional or metabolic diseases > Metabolic disorders > Inborn errors of metabolism > 5C50  Inborn errors of amino acid or other organic acid metabolism
Pathway-based classification of diseases > Amino acid metabolism > nt06033  Glycine, serine and arginine metabolism

## Cross-references
ICD-11: 5C50.9
OMIM: 619075

## References
Rodan LH et al. Gain-of-function variants in the ODC1 gene cause a syndromic neurodevelopmental disorder associated with macrocephaly, alopecia, dysmorphic features, and  neuroimaging abnormalities. Am J Med Genet A 176:2554-2560 (2018) doi:10.1002/ajmg.a.60677
